Possible Homo sapiens genes, matched automatically to the figure's text: CHD9, BCL6, BCOR, PML, RARA, SND1, TCERG1, UBTF, SPIB, STAT4, SMAD7, EGR2, EGR1, ETV4, NFYC, ATF1, MYCN, FOS, TCF7, ACTL6A, USF1, STAT5B, LEF1, MYBL2, ARID5B, FOXO1, RORA, RXRA, RUNX1, NFYA

Caption: The proposed model of APL pathogenesis induced by PML-RARα. PML-RARα may activate the dysregulation of several TFs in the disease regulatory pathway in APL through six mediator TFs (dashed blue arrow). This regulatory circuitry ultimately converges on the overexpression of Rxra. Red circle, overexpressed TFs; green circle, underexpressed TFs; green box, underexpressed genes; orange circle, TFs in the normal network that are predicted as targets of dysregulated TFs in APL; gray circle, other TFs in the normal network; purple circle, PML-RARα.
Paper: Computational identification of the normal and perturbed genetic networks involved in myeloid differentiation and acute promyelocytic leukemia. Li Wei Chang, et al. Genome Biol. 2008;9(2):R38-R38. PMC2374711, Figure 5
Pathway figure: Proposed model of APL pathogenesis induced by PML-RARA
